Regulon: NtrC regulon
Organism: Acidovorax avenae subsp. citrulli AAC00-1
Source: RegPrecise 3
Regulator type: Transcription factor
Regulation mode: activator (repressor)
Size: 11 genes in 4 operons
Method: comparative genomics reconstruction; positions are relative to the first gene's start codon
Biological process: Nitrogen assimilation
Effector: Phosphorylated NtrB, signal histidine kinase
Regulator family: Fis
Regulator locus tag: Aave_1445
Regulog: NtrC - Comamonadaceae

Regulated operons:
- glnA-ntrZ-ntrB-ntrC. Sites: TGCACGATTTTGGTGCG at -207 (score 5.6); GGCCCCGAATTGGTGCG at -184 (score 4.9). Genes: glnA (Aave_1442): Glutamine synthetase type I (EC 6.3.1.2); ntrZ (Aave_1443): Conserved hypothetical signal peptide protein; ntrB (Aave_1444): putative nitrogen regulation protein NR(II); ntrC (Aave_1445): Nitrogen regulation protein NR(I), Fis family.
- CHP02001-glnK. Sites: CGCACCATTCGGGTGCG at -180 (score 5.1); CGCACCCATTCGGAGCG at -108 (score 4.6). Genes: CHP02001 (Aave_0232): Conserved hypothetical protein CHP02001; glnK (Aave_0233): Nitrogen regulatory protein P-II.
- nasD-nasE. Site: TGCACCGAAGCGGTTCA at -331 (score 4.4). Genes: nasD (Aave_2107): Nitrite reductase, large subunit (EC 1.7.1.4); nasE (Aave_2106): Nitrite reductase, small subunit (EC 1.7.1.4).
- nrtA-nrtB-nrtC. Site: CGCACGAAGAGGGTGCA at -282 (score 4.8). Genes: nrtA (Aave_2147): Nitrate ABC transporter, substrate-binding component; nrtB (Aave_2146): Nitrate ABC transporter, permease component; nrtC (Aave_2145): Nitrate ABC transporter, ATP-binding component.
